patchouli alcohol
Homo sapiens, Comparative Toxicogenomics Database, MeSH C052983

Interactions in context:
- patchouli alcohol inhibits the reaction [TNF protein results in increased expression of IL6 mRNA] (PMID 23348408)
- patchouli alcohol inhibits the reaction [TNF protein results in increased expression of IL6 protein] (PMID 23348408)
- patchouli alcohol inhibits the reaction [TNF protein results in increased degradation of NFKBIA protein] (PMID 23348408)
- patchouli alcohol inhibits the reaction [TNF protein results in increased expression of NOS2 mRNA] (PMID 23348408)
- patchouli alcohol inhibits the reaction [TNF protein results in increased expression of NOS2 protein] (PMID 23348408)
- patchouli alcohol inhibits the reaction [TNF protein affects the localization of RELA protein] (PMID 23348408)

Effects on cell and tissue processes:
- patchouli alcohol inhibits the reaction [TNF protein affects positive regulation of ERK1 and ERK2 cascade], in HT29 Cells (PMID 23348408)
- patchouli alcohol inhibits the reaction [TNF protein affects positive regulation of interleukin-6 production], in HT29 Cells (PMID 23348408)
- patchouli alcohol inhibits the reaction [TNF protein affects positive regulation of NF-kappaB transcription factor activity], in HT29 Cells (PMID 23348408)
- patchouli alcohol inhibits the reaction [TNF protein affects positive regulation of NIK/NF-kappaB signaling], in HT29 Cells (PMID 23348408)
